Caption: Simplified scheme of IDO activity in immune regulation. IDO is expressed in various cells, such as APCs, fibroblasts, endothelial, epithelial, smooth muscle cells, etc., in response to proinflammatory mediators. Due to IDO activity, decreased levels of tryptophan activate the GCN2 kinase, which leads to T-cell anergy, T-cell cycle arrest and apoptosis. The deactivated mTOR pathway results in suppressed T-cell proliferation and differentiation. Increased levels of toxic tryptophan-kynurenine pathway metabolites induce effector T-cell apoptosis and promote Treg formation and activation. Abbreviations: Trp: tryptophan, IDO: indoleamine-2,3-dioxygenase, APCs: antigen-presenting cells, GCN2: general control nonderepressible 2, mTOR: mammalian target of rapamycin and Tregs–regulatory T cells.
Paper: Tryptophan Metabolism via Kynurenine Pathway: Role in Solid Organ Transplantation. Ruta Zulpaite, et al. Int J Mol Sci. 2021 Feb;22(4):1921. PMC7919278, F2
Pathway figure: Simplified scheme of IDO activity in immune regulation
